5-chloro-8-hydroxyquinoline
organism not stated, Comparative Toxicogenomics Database, MeSH C043669

Interactions in context:
- [5-chloro-8-hydroxyquinoline binds to Copper] which results in increased degradation of APP protein modified form (PMID 17680773)
- [5-chloro-8-hydroxyquinoline binds to Zinc] which results in increased degradation of APP protein modified form (PMID 17680773)
